Organism: Pseudomonas aeruginosa PAO1
Location: Outer Membrane Vesicle
General function: protein insertion into membrane

Gene Ontology:
Component: integral component of membrane
Process: protein insertion into membrane

Protein: conserved hypothetical protein (PA5568); also called yidC